Heme A biosynthesis in Gillisella ampelina (strain ATCC BAA-846 / DSM 112012 / S4) (Agrobacterium vitis)

Class: Porphyrin-containing compound metabolism

Sub-pathway: heme A from heme O
Step 1 of 1: Heme A synthase, gene ctaA (Avi_1670), UniProt B9JVB6, EC 1.17.99.9
  Fe(II)-heme o + 2 A + H2O => Fe(II)-heme a + 2 AH2 [RHEA:63388]
  Cofactors: heme b
  Location: Cell membrane; Multi-pass membrane protein
  Function: Catalyzes the conversion of heme O to heme A by two successive hydroxylations of the methyl group at C8. The first hydroxylation forms heme I, the second hydroxylation results in an unstable dihydroxymethyl group, which spontaneously dehydrates, resulting in the formyl group of heme A.
  Evidence for the pathway: by sequence model
